MNXR171593: reaction in the MetaNetX namespace

Reaction: NADH (MNXM10) + (E)-4-hydroxynon-2-enal (MNXM1371961) + H(+) (MNXM1) = (E)-4-hydroxynon-2-en-1-ol (MNXM746774) + NAD(+) (MNXM8)
Mass and charge balanced.
Compounds:
- NADH (MNXM10; chebi:57945), C21H27N7O14P2, charge -2, SMILES NC(=O)C1=CN([C@@H]2O[C@H](COP(=O)([O-])OP(=O)([O-])OC[C@H]3O[C@@H](N4C=NC5=C4N=CN=C5N)[C@H](O)[C@@H]3O)[C@@H](O)[C@H]2O)C=CC1
- (E)-4-hydroxynon-2-enal (MNXM1371961; chebi:58968), C9H16O2, charge 0, SMILES CCCCCC(O)/C=C/C=O
- H(+) (MNXM1; mnx:PROTON), H, charge 1, SMILES [H+]
- (E)-4-hydroxynon-2-en-1-ol (MNXM746774; chebi:142617), C9H18O2, charge 0, SMILES CCCCCC(O)/C=C/CO
- NAD(+) (MNXM8; chebi:57540), C21H26N7O14P2, charge -1, SMILES NC(=O)C1=CC=C[N+]([C@@H]2O[C@H](COP(=O)([O-])OP(=O)([O-])OC[C@H]3O[C@@H](N4C=NC5=C4N=CN=C5N)[C@H](O)[C@@H]3O)[C@@H](O)[C@H]2O)=C1

The same reaction in each source database:
- Rhea 60976: (E)-4-hydroxynon-2-en-1-ol + NAD(+) = (E)-4-hydroxynon-2-enal + NADH + H(+)
